MNXR115036: type III protein arginine methyltransferase

Reaction: S-adenosyl-L-homocysteine + H(+) + N(omega)-methyl-L-arginine residue = S-adenosyl-L-methionine + [myelin basic protein]-L-arginine
Mass and charge balanced.
Compounds:
- S-adenosyl-L-homocysteine (MNXM1102167; chebi:57856), C14H20N6O5S, charge 0, SMILES NC1=NC=NC2=C1N=CN2[C@@H]1O[C@H](CSCC[C@H]([NH3+])C(=O)[O-])[C@@H](O)[C@H]1O
- H(+) (MNXM1; mnx:PROTON), H, charge 1, SMILES [H+]
- N(omega)-methyl-L-arginine residue (MNXM727827; chebi:65280), C7H15N4O*2, charge 1, SMILES [*]N[C@@H](CCCNC(=[NH2+])NC)C([*])=O
- S-adenosyl-L-methionine (MNXM1363767; chebi:59789), C15H23N6O5S, charge 1, SMILES C[S+](CC[C@H]([NH3+])C(=O)[O-])C[C@H]1O[C@@H](N2C=NC3=C2N=CN=C3N)[C@H](O)[C@@H]1O
- [myelin basic protein]-L-arginine (MNXM19497; metacycM:Myelin-L-arginines), C6H13N4O*2, charge 1, SMILES [*]N[C@@H](CCCNC(N)=[NH2+])C([*])=O
EC numbers: 2.1.1.321 (type III protein arginine methyltransferase)

The same reaction in each source database:
- MetaCyc 2.1.1.126-RXN: S-adenosyl-L-methionine + [myelin basic protein]-L-arginine => S-adenosyl-L-homocysteine + [myelin basic protein]-Nomega-methyl-arginine + H+
